Pathway figure: Ins and outs of protein phosphorylation
Paper: The ins and outs of protein phosphorylation. George Thomas, et al. EMBO Rep. 2000 Jul 17;1(1):11-15. PMC1083689, F1

Caption: Fig. 1. Pathways controlling cell cycle progression and survival. Two signaling cascades emanate from the IRS molecules. One may signal survival, cell growth, and cell cycle progression through the PI3K branch and another, which constitutes a cooperative or overlapping pathway, operates through the MAPK cascade. The former can be down-regulated by the lipid phosphatase PTEN and acts independently of the MAPK pathway. Its effects on S6K1 regulate the translational machinery, influencing cell growth and cell division. The MAPK pathway may use different CREB kinases in a context-specific manner.
